Type: synthetic organic

Targets:
- GIP receptor [GIPR] (antagonist; pIC50 6.0; human; PMID 22708876)
- glucagon receptor [GCGR] (allosteric modulator, negative, selective; pIC50 8.2; human; PMID 22708876)
- PAC1 receptor [ADCYAP1R1] (antagonist; pIC50 5.0; human; PMID 22708876)

Ligand: MK-0893